Left side:
- 6-hydroxy-L-homoarginine [6-hydroxy-L-homoarginine(1+)]: CHEBI:231270; formula C7H17N4O3, charge 1; SMILES NC(=[NH2+])NC(O)CCC[C@H]([NH3+])C(=O)[O-]
Right side:
- guanidine [guanidinium]: CHEBI:30087; formula CH6N3, charge 1; SMILES NC(N)=[NH2+]
- (S)-2-amino-6-oxohexanoate [L-allysine zwitterion]: CHEBI:58321; formula C6H11NO3, charge 0; SMILES [NH3+][C@@H](CCCC=O)C(=O)[O-]
Reaction SMILES (left to right): NC(=[NH2+])NC(O)CCC[C@H]([NH3+])C(=O)[O-]>>NC(N)=[NH2+].[H]C(=O)CCC[C@H]([NH3+])C(=O)[O-]
Status: approved, chemically balanced.

Literature: PMID:38619227

These participants make up RHEA:79843: 6-hydroxy-L-homoarginine = guanidine + (S)-2-amino-6-oxohexanoate
Comment: This reaction can occur spontaneously.
